MNXR149080: beta-ketoacyl-[acyl-carrier-protein] synthase I

Reaction: CO2 + 3-Oxododecanoyl-[acp] + acyl carrier protein = decanoyl-[acyl-carrier protein] + Malonyl-[acyl-carrier protein]
Not balanced or not checked.
EC numbers: 2.3.1.41 (beta-ketoacyl-[acyl-carrier-protein] synthase I)

The same reaction in each source database:
- SABIO-RK 4601: Malonyl-[acyl-carrier protein] + Decanoyl-[acp] = CO2 + Holo-[acyl-carrier protein] + 3-Oxododecanoyl-[acp]
